Target: TRIP4
Organism: Homo sapiens
Identifier: Q15650
Protein name: Activating signal cointegrator 1

Regulation collected from pathway and interaction resources:
- Signalling regulators without a cited paper, each activates TRIP4: RPS6KA2, STK11 [Wang]
- AR (Androgen receptor) regulates transcription of TRIP4 [HTRIdb; PMID 20610535]
- FOXP3 (Forkhead box protein P3) regulates transcription of TRIP4 [HTRIdb; PMID 20554955]
- Binding partners, no direction known: ASCC2 [HINT, HPRD; PMID 12077347, 33961781]; ASCC3 [HINT, HPRD; PMID 12077347, 33961781]; JUN [HPRD, Lit-BM-17; PMID 12077347]; NCOA1 [HPRD, Lit-BM-17; PMID 10454579]; NFKB1 [HPRD, Lit-BM-17; PMID 12077347]; RARA [HPRD, SPIKE; PMID 10454579, 16713569]; RELA [HINT, HPRD, Lit-BM-17, SPIKE; PMID 12077347, 21988832, 16189514]; RXRA [HPRD, Lit-BM-17, SPIKE; PMID 7776974, 10454579, 16189514]; TBP [HPRD, SPIKE; PMID 10454579, 16713569]; THRB [HPRD, Lit-BM-17; PMID 10454579, 7776974]

Intercellular roles and location: intracellular